# dihydromonapterin reductase / dihydrofolate reductase
KEGG ortholog K13938
Symbol: folM
EC: 1.5.1.50, 1.5.1.3

Reactions catalysed
* Tetrahydrofolate + NAD+ <=> Dihydrofolate + NADH + H+ (R00936)
* Tetrahydrofolate + NADP+ <=> Dihydrofolate + NADPH + H+ (R00939)
* 5,6,7,8-Tetrahydromonapterin + NADP+ <=> 7,8-Dihydromonapterin + NADPH + H+ (R11019)

Pathways
* One carbon pool by folate (map00670)
* Folate biosynthesis (map00790)
* Metabolic pathways (map01100)

Functional classification
* Enzymes > 1. Oxidoreductases > 1.5  Acting on the CH-NH group of donors > 1.5.1  With NAD+ or NADP+ as acceptor > 1.5.1.3  dihydrofolate reductase
* Enzymes > 1. Oxidoreductases > 1.5  Acting on the CH-NH group of donors > 1.5.1  With NAD+ or NADP+ as acceptor > 1.5.1.50  dihydromonapterin reductase

Genes in model organisms
* Escherichia coli K-12 MG1655: folM
* Pseudomonas aeruginosa PAO1: folM

Cross-references
* COG: COG1028
* GO: 0071172 0004146

References
* Giladi M et al. FolM, a new chromosomally encoded dihydrofolate reductase in Escherichia coli. J Bacteriol 185:7015-8 (2003) doi:10.1128/JB.185.23.7015-7018.2003
* Pribat A et al. FolX and FolM are essential for tetrahydromonapterin synthesis in Escherichia coli and Pseudomonas aeruginosa. J Bacteriol 192:475-82 (2010) doi:10.1128/JB.01198-09
